Organism: Homo sapiens

Regulation collected from pathway and interaction resources:
- AR (Androgen receptor) regulates transcription of [this gene product] [HTRIdb; PMID 20610535]
- TP53 (Cellular tumor antigen p53) induces transcription of [this gene product] [ExTRI, NTNU.Curated; PMID 22032922]
- Binding partners, no direction known: CGA [DIP, HINT; PMID 7922031, 8202136]

Intercellular roles and location: extracellular, intracellular, ligand, secreted

Target: CGB7
Identifier: P0DN87
Protein name: Choriogonadotropin subunit beta 7